Pathway: UDP-N-acetyl-alpha-D-glucosamine biosynthesis
Organism: Rhizobium etli (strain ATCC 51251 / DSM 11541 / JCM 21823 / NBRC 15573 / CFN 42)

Class: Nucleotide-sugar biosynthesis

Sub-pathway: N-acetyl-alpha-D-glucosamine 1-phosphate from alpha-D-glucosamine 6-phosphate (route II)
Step 2 of 2: Bifunctional protein GlmU, gene glmU (RHE_CH02090), UniProt Q2K8G2, EC 2.7.7.23, 2.3.1.157
  alpha-D-glucosamine 1-phosphate + acetyl-CoA = N-acetyl-alpha-D-glucosamine 1-phosphate + CoA + H(+) [RHEA:13725]
  N-acetyl-alpha-D-glucosamine 1-phosphate + UTP + H(+) = UDP-N-acetyl-alpha-D-glucosamine + diphosphate [RHEA:13509]
  Cofactors: Mg(2+)
  Location: Cytoplasm
  Evidence for the pathway: by sequence model

Sub-pathway: UDP-N-acetyl-alpha-D-glucosamine from N-acetyl-alpha-D-glucosamine 1-phosphate
Step 1 of 1: Bifunctional protein GlmU, gene glmU (RHE_CH02090), UniProt Q2K8G2, EC 2.7.7.23, 2.3.1.157
  alpha-D-glucosamine 1-phosphate + acetyl-CoA = N-acetyl-alpha-D-glucosamine 1-phosphate + CoA + H(+) [RHEA:13725]
  N-acetyl-alpha-D-glucosamine 1-phosphate + UTP + H(+) = UDP-N-acetyl-alpha-D-glucosamine + diphosphate [RHEA:13509]
  Cofactors: Mg(2+)
  Location: Cytoplasm
  Function: Catalyzes the last two sequential reactions in the de novo biosynthetic pathway for UDP-N-acetylglucosamine (UDP-GlcNAc). The C-terminal domain catalyzes the transfer of acetyl group from acetyl coenzyme A to glucosamine-1-phosphate (GlcN-1-P) to produce N-acetylglucosamine-1-phosphate (GlcNAc-1-P), which is converted into UDP-GlcNAc by the transfer of uridine 5-monophosphate (from uridine 5-triphosphate), a reaction catalyzed by the N-terminal domain.
  Evidence for the pathway: by sequence model
